Curated chemical-gene interactions, Comparative Toxicogenomics Database
Organism: Homo sapiens

The compound results in increased activity of protein:
- CASP3, CASP9 (PMID 34635930)

The compound results in decreased activity of protein:
- TOP1, TOP2A (PMID 34635930)

Interactions in context:
- CAT protein inhibits the reaction [the compound results in increased abundance of Hydrogen Peroxide] (PMID 34635930)

Effects on cell and tissue processes:
- the compound results in increased apoptotic nuclear changes, in HT29 Cells (PMID 34635930)
- [the compound results in increased protein-DNA complex assembly] which results in increased DNA topoisomerase binding, in HT29 Cells (PMID 34635930)
- [[the compound results in increased protein-DNA complex assembly] which results in increased DNA topoisomerase binding] which results in decreased activity of TOP1 protein, in HT29 Cells (PMID 34635930)
- [sodium arsenite affects heterocycle metabolic process] which results in increased abundance of the compound, in Hep G2 Cells (PMID 38734222)
- the compound results in increased hydrogen peroxide biosynthetic process, in HT29 Cells (PMID 34635930)
- [the compound results in increased hydrogen peroxide biosynthetic process] which results in increased abundance of Hydrogen Peroxide, in HT29 Cells (PMID 34635930)
- the compound results in increased negative regulation of cell population proliferation, in HT29 Cells (PMID 34635930)
- the compound results in increased negative regulation of G2/M transition of mitotic cell cycle, in HT29 Cells (PMID 34635930)
- the compound results in increased protein-DNA complex assembly, in HT29 Cells (PMID 34635930)

Compound: nevadensin (MeSH C023982)
